MNXR196491: reaction in the MetaNetX namespace

Reaction: (2Z,4E)-2-hydroxy-6-oxo-6-sulfonatohexa-2,4-dienoate + H(+) = 2,3-dihydroxybenzenesulfonate + O2
Mass and charge balanced.
EC numbers: 1.13.11

The same reaction in each source database:
- MetaCyc 3SC23OALCAL-RXN: 3-sulfocatechol + dioxygen => (2Z,4E)-2-hydroxy-6-oxo-6-sulfonatohexa-2,4-dienoate + H+
